# transmembrane inner ear expressed protein
KEGG ortholog K23907
Symbol: TMIE

Pathways:
- Cadherin signaling (map04519)

Diseases:
- Deafness, autosomal recessive (H00605)

Functional classification:
- KEGG Orthology (KO) > Brite Hierarchies > Protein families: signaling and cellular processes > Transporters
- Transporters > Other transporters > Accessory factors involved in transport

Genes in model organisms:
- Homo sapiens (human): TMIE
- Mus musculus (house mouse): Tmie
- Drosophila melanogaster (fruit fly): CG15130
- Caenorhabditis elegans (nematode): Y39A1C.1
- Rattus norvegicus (rat): Tmie
- Danio rerio (zebrafish): tmie

Cross-references:
- TC: 8.A.116.1

References:
- Zhao B et al. TMIE is an essential component of the mechanotransduction machinery of cochlear hair cells. Neuron 84:954-67 (2014) doi:10.1016/j.neuron.2014.10.041
